Reactions of a pathway with the enzymes measured for them
1. S-Adenosyl-L-methionine + Dopamine <-> S-Adenosyl-L-homocysteine + 3-Methoxytyramine
2. L-Tyrosine + O2 <-> H2O + L-Dopa
   monophenol monooxygenase (EC 1.14.18.1): Agaricus bisporus; Pholiota nameko tyr1 (A7BHQ9)
   inhibitors (-): Ergothioneine
3. L-Tyrosine + O2 + L-Dopa <-> H2O + L-Dopa + Dopaquinone
   monophenol monooxygenase (EC 1.14.18.1): Agaricus bisporus PPO2 (O42713)
   inhibitors (-): Guanidium chloride; SDS
4. O2 + Dopaxanthin <-> 2 H2O + Dopaxanthinquinone
   monophenol monooxygenase (EC 1.14.18.1): Agaricus bisporus PPO2 (O42713)
5. L-Dopa <-> CO2 + Dopamine
   aromatic-L-amino-acid decarboxylase (EC 4.1.1.28): Homo sapiens DDC (P20711); Periplaneta americana; Rattus norvegicus Ddc (P14173); Sus scrofa DDC (P80041)
   histidine decarboxylase (EC 4.1.1.22): Homo sapiens HDC (P19113)
   tyrosine decarboxylase (EC 4.1.1.25): Enterococcus faecalis tyrDC (P0DTQ4), tdc (Q838D6); Enterococcus faecium tdc (A0A481NV25)
   inhibitors (-): (S)-alpha-Fluoromethyltyrosine; Carbidopa
   cofactors: Pyridoxal phosphate
6. O2 + 2 Dopamine <-> 2 H2O + 2 Dopamine quinone
   catechol oxidase (EC 1.10.3.1): Marinomonas mediterranea ppoA (Q9KJB8)
   monophenol monooxygenase (EC 1.14.18.1): Agaricus bisporus; Pholiota nameko tyr1 (A7BHQ9)

Pathway: Betalain biosynthesis (SABIO-RK).